AH 23848
Homo sapiens, Comparative Toxicogenomics Database, MeSH C046926

Interactions in context:
- [6-isopropoxy-9-oxoxanthene-2-carboxylic acid co-treated with AH 23848] inhibits the reaction [GSK3B protein binds to AKT1 protein] (PMID 19407222)
- [6-isopropoxy-9-oxoxanthene-2-carboxylic acid co-treated with AH 23848] results in decreased phosphorylation of AKT1 protein (PMID 19407222)
- [6-isopropoxy-9-oxoxanthene-2-carboxylic acid co-treated with AH 23848] inhibits the reaction [ARRB1 protein modified form binds to SRC protein] (PMID 19407222)
- [6-isopropoxy-9-oxoxanthene-2-carboxylic acid co-treated with AH 23848] inhibits the reaction [[ARRB1 protein modified form binds to SRC protein] which binds to IL1R1 protein] (PMID 19407222)
- [6-isopropoxy-9-oxoxanthene-2-carboxylic acid co-treated with AH 23848] inhibits the reaction [[ARRB1 protein modified form binds to SRC protein] which binds to TNFRSF1A protein] (PMID 19407222)
- [6-isopropoxy-9-oxoxanthene-2-carboxylic acid co-treated with AH 23848] results in decreased phosphorylation of ARRB1 protein (PMID 19407222)
- [6-isopropoxy-9-oxoxanthene-2-carboxylic acid co-treated with AH 23848] promotes the reaction [AXIN1 protein binds to CTNNB1 protein] (PMID 19407222)
- [6-isopropoxy-9-oxoxanthene-2-carboxylic acid co-treated with AH 23848] promotes the reaction [BAD protein binds to BCL2L1 protein] (PMID 19407222)
- [6-isopropoxy-9-oxoxanthene-2-carboxylic acid co-treated with AH 23848] promotes the reaction [BAD protein binds to BCL2 protein] (PMID 19407222)
- [6-isopropoxy-9-oxoxanthene-2-carboxylic acid co-treated with AH 23848] results in decreased phosphorylation of BAD protein (PMID 19407222)
- [6-isopropoxy-9-oxoxanthene-2-carboxylic acid co-treated with AH 23848] promotes the reaction [BAX protein binds to BCL2L1 protein] (PMID 19407222)
- [6-isopropoxy-9-oxoxanthene-2-carboxylic acid co-treated with AH 23848] promotes the reaction [BAX protein binds to BCL2 protein] (PMID 19407222)
- [6-isopropoxy-9-oxoxanthene-2-carboxylic acid co-treated with AH 23848] results in increased expression of BAX protein (PMID 19407222)
- [6-isopropoxy-9-oxoxanthene-2-carboxylic acid co-treated with AH 23848] results in decreased expression of BCL2 protein (PMID 19407222)
- [6-isopropoxy-9-oxoxanthene-2-carboxylic acid co-treated with AH 23848] results in decreased expression of BCL2L1 protein (PMID 19407222)
- [6-isopropoxy-9-oxoxanthene-2-carboxylic acid co-treated with AH 23848] results in increased cleavage of and results in increased activity of CASP3 protein (PMID 19407222)
- [6-isopropoxy-9-oxoxanthene-2-carboxylic acid co-treated with AH 23848] promotes the reaction [GSK3B protein binds to CTNNB1 protein] (PMID 19407222)
- [6-isopropoxy-9-oxoxanthene-2-carboxylic acid co-treated with AH 23848] results in increased degradation of CTNNB1 protein (PMID 19407222)
- AH 23848 inhibits the reaction [LEP protein results in increased expression of CYP19A1 mRNA] (PMID 28571770)
- AH 23848 inhibits the reaction [LEP protein results in increased expression of CYP19A1 protein] (PMID 28571770)
- AH 23848 inhibits the reaction [o,p'-DDT results in increased expression of CYP19A1 mRNA] (PMID 20678559)
- AH 23848 inhibits the reaction [o,p'-DDT results in increased expression of CYP19A1 protein] (PMID 20678559)
- AH 23848 inhibits the reaction [Dinoprostone results in increased expression of CYP1B1 mRNA] (PMID 20093341)
- AH 23848 inhibits the reaction [Dinoprostone results in increased expression of CYP1B1 protein] (PMID 20093341)
- [6-isopropoxy-9-oxoxanthene-2-carboxylic acid co-treated with AH 23848] inhibits the reaction [EGFR protein modified form binds to SRC protein] (PMID 19407222)
- [6-isopropoxy-9-oxoxanthene-2-carboxylic acid co-treated with AH 23848] results in decreased phosphorylation of and results in decreased expression of EGFR protein (PMID 19407222)
- [6-isopropoxy-9-oxoxanthene-2-carboxylic acid co-treated with AH 23848] results in decreased expression of EGR1 protein (PMID 19407222)
- [6-isopropoxy-9-oxoxanthene-2-carboxylic acid co-treated with AH 23848] results in decreased expression of FOS protein (PMID 19407222)
- [6-isopropoxy-9-oxoxanthene-2-carboxylic acid co-treated with AH 23848] inhibits the reaction [GSK3B protein binds to MAPK1 protein binds to MAPK3 protein] (PMID 19407222)
- [6-isopropoxy-9-oxoxanthene-2-carboxylic acid co-treated with AH 23848] results in decreased phosphorylation of GSK3B protein (PMID 19407222)
- [6-isopropoxy-9-oxoxanthene-2-carboxylic acid co-treated with AH 23848] results in decreased expression of IL1R1 protein (PMID 19407222)
- [6-isopropoxy-9-oxoxanthene-2-carboxylic acid co-treated with AH 23848] results in decreased phosphorylation of JUN protein (PMID 19407222)
- [6-isopropoxy-9-oxoxanthene-2-carboxylic acid co-treated with AH 23848] results in decreased phosphorylation of MAPK1 protein (PMID 19407222)
- [6-isopropoxy-9-oxoxanthene-2-carboxylic acid co-treated with AH 23848] results in decreased phosphorylation of MAPK3 protein (PMID 19407222)
- AH 23848 inhibits the reaction [Lipopolysaccharides results in increased expression of MMP9 protein] (PMID 30269738)
- [6-isopropoxy-9-oxoxanthene-2-carboxylic acid co-treated with AH 23848] results in decreased phosphorylation of MYC protein (PMID 19407222)
- [6-isopropoxy-9-oxoxanthene-2-carboxylic acid co-treated with AH 23848] results in decreased expression of NFKB1 protein (PMID 19407222)
- [6-isopropoxy-9-oxoxanthene-2-carboxylic acid co-treated with AH 23848] results in decreased phosphorylation of NFKBIA protein (PMID 19407222)
- [6-isopropoxy-9-oxoxanthene-2-carboxylic acid co-treated with AH 23848] results in increased cleavage of and results in increased activity of PARP1 protein (PMID 19407222)
- [6-isopropoxy-9-oxoxanthene-2-carboxylic acid co-treated with AH 23848] inhibits the reaction [PTGER2 protein binds to SRC protein] (PMID 19407222)
- [6-isopropoxy-9-oxoxanthene-2-carboxylic acid co-treated with AH 23848] inhibits the reaction [PTGER4 protein binds to SRC protein] (PMID 19407222)
- AH 23848 binds to and results in decreased activity of PTGER4 protein (PMID 30269738)
- AH 23848 inhibits the reaction [o,p'-DDT results in increased expression of PTGS2 mRNA] (PMID 20678559)
- AH 23848 inhibits the reaction [o,p'-DDT results in increased expression of PTGS2 protein] (PMID 20678559)
- [6-isopropoxy-9-oxoxanthene-2-carboxylic acid co-treated with AH 23848] results in decreased phosphorylation of and results in decreased expression of RELA protein (PMID 19407222)
- [6-isopropoxy-9-oxoxanthene-2-carboxylic acid co-treated with AH 23848] results in decreased expression of SP1 protein (PMID 19407222)
- [6-isopropoxy-9-oxoxanthene-2-carboxylic acid co-treated with AH 23848] results in decreased phosphorylation of SRC protein (PMID 19407222)
- [6-isopropoxy-9-oxoxanthene-2-carboxylic acid co-treated with AH 23848] results in decreased expression of TCF7 protein (PMID 19407222)
- [6-isopropoxy-9-oxoxanthene-2-carboxylic acid co-treated with AH 23848] results in decreased expression of TCF7L2 protein (PMID 19407222)
- AH 23848 inhibits the reaction [Lipopolysaccharides results in increased expression of TNF] (PMID 9298541)
- [6-isopropoxy-9-oxoxanthene-2-carboxylic acid co-treated with AH 23848] results in decreased expression of TNFRSF1A protein (PMID 19407222)

Effects on cell and tissue processes:
- AH 23848 results in increased apoptotic DNA fragmentation, in Endometrium, Stromal Cells (PMID 19407222)
- AH 23848 results in increased apoptotic DNA fragmentation, in Endometrium, Epithelial Cells (PMID 19407222)
- 6-isopropoxy-9-oxoxanthene-2-carboxylic acid promotes the reaction [AH 23848 results in increased apoptotic process], in Endometrium, Epithelial Cells (PMID 19407222)
- 6-isopropoxy-9-oxoxanthene-2-carboxylic acid promotes the reaction [AH 23848 results in increased apoptotic process], in Endometrium, Stromal Cells (PMID 19407222)
- AH 23848 promotes the reaction [6-isopropoxy-9-oxoxanthene-2-carboxylic acid results in increased apoptotic process], in Endometrium, Epithelial Cells (PMID 19407222)
- AH 23848 promotes the reaction [6-isopropoxy-9-oxoxanthene-2-carboxylic acid results in increased apoptotic process], in Endometrium, Stromal Cells (PMID 19407222)
- AH 23848 results in increased apoptotic process, in Endometrium, Stromal Cells (PMID 19407222)
- AH 23848 results in increased apoptotic process, in Endometrium, Epithelial Cells (PMID 19407222)
- AH 23848 inhibits the reaction [Lipopolysaccharides results in increased positive regulation of cell migration], in HCT116 Cells (PMID 30269738)
